MNXR205190: reaction in the MetaNetX namespace

Reaction: CMP (MNXM1103302) + GT1aalpha (MNXM1564005) = CMP-N-acetyl-beta-neuraminate (MNXM1103953) + N-acetylneuraminosyl-D-galactosyl-N-acetyl-D-galactosaminyl-(N-acetylneuraminosyl)-D-galactosyl-D-glucosylceramide dianion (MNXM1563985)
Not balanced or not checked.

The same reaction in each source database:
- VMH HMR_0840: CMP-N-acetyl-beta-neuraminate(2-) + N-acetylneuraminosyl-D-galactosyl-N-acetyl-D-galactosaminyl-(N-acetylneuraminosyl)-D-galactosyl-D-glucosylceramide dianion => h + CMP + GT1aalpha
- VMH ST6GALNAC25: CMP-N-acetyl-beta-neuraminate(2-) + N-acetylneuraminosyl-D-galactosyl-N-acetyl-D-galactosaminyl-(N-acetylneuraminosyl)-D-galactosyl-D-glucosylceramide dianion => h + CMP + GT1aalpha
